RHEA:11804: aryl-aldehyde dehydrogenase

Enzyme classification: EC 1.2.1.29, aryl-aldehyde dehydrogenase
Equation: an aromatic aldehyde + NAD(+) + H2O = an aromatic carboxylate + NADH + 2 H(+)
Left side:
- an aromatic aldehyde [arenecarbaldehyde]: CHEBI:33855; formula CHOR, charge 0; SMILES *C=O
- NAD(+) [NAD(1−)]: CHEBI:57540; formula C21H26N7O14P2, charge -1; SMILES NC(=O)c1ccc[n+]([C@@H]2O[C@H](COP(=O)([O-])OP(=O)([O-])OC[C@H]3O[C@@H](n4cnc5c(N)ncnc54)[C@H](O)[C@@H]3O)[C@@H](O)[C@H]2O)c1
- H2O [water]: CHEBI:15377; formula H2O, charge 0; SMILES O
Right side:
- an aromatic carboxylate [aromatic carboxylate]: CHEBI:91007; formula CO2R, charge -1; SMILES *C(=O)[O-]
- NADH [NADH(2−)]: CHEBI:57945; formula C21H27N7O14P2, charge -2; SMILES NC(=O)C1=CN([C@@H]2O[C@H](COP(=O)([O-])OP(=O)([O-])OC[C@H]3O[C@@H](n4cnc5c(N)ncnc54)[C@H](O)[C@@H]3O)[C@@H](O)[C@H]2O)C=CC1
- 2 x H(+) [hydron]: CHEBI:15378; formula H, charge 1; SMILES [H+]
Reaction SMILES (left to right): *C([H])=O.NC(=O)C1=CC=C[N+]([C@@H]2O[C@H](COP(=O)([O-])OP(=O)([O-])OC[C@H]3O[C@@H](N4C=NC5=C4N=CN=C5N)[C@H](O)[C@@H]3O)[C@@H](O)[C@H]2O)=C1.[H]O[H]>>*C(=O)[O-].NC(=O)C1=CN([C@@H]2O[C@H](COP(=O)([O-])OP(=O)([O-])OC[C@H]3O[C@@H](N4C=NC5=C4N=CN=C5N)[C@H](O)[C@@H]3O)[C@@H](O)[C@H]2O)C=CC1.[H+].[H+]
Status: approved, chemically balanced.
Gene Ontology function: GO:0019108 aryl-aldehyde dehydrogenase (NAD+) activity
Cross-references: MetaCyc ARYL-ALDEHYDE-DEHYDROGENASE-RXN; KEGG R01486
Specific form of: an aldehyde + NAD(+) + H2O = a carboxylate + NADH + 2 H(+) (RHEA:16185)
General form of 13 reaction(s):
- benzaldehyde + NAD(+) + H2O = benzoate + NADH + 2 H(+) (RHEA:11840)
- vanillin + NAD(+) + H2O = vanillate + NADH + 2 H(+) (RHEA:13309)
- salicylaldehyde + NAD(+) + H2O = salicylate + NADH + 2 H(+) (RHEA:18537)
- 5-formyl-3-hydroxy-2-methylpyridine-4-carboxylate + NAD(+) + H2O = 5-hydroxy-6-methylpyridine-3,4-dicarboxylate + NADH + 2 H(+) (RHEA:19693)
- 4-hydroxybenzaldehyde + NAD(+) + H2O = 4-hydroxybenzoate + NADH + 2 H(+) (RHEA:20305)
- 2-formylbenzoate + NAD(+) + H2O = phthalate + NADH + 2 H(+) (RHEA:27298)
- 3,4-dihydroxybenzaldehyde + NAD(+) + H2O = 3,4-dihydroxybenzoate + NADH + 2 H(+) (RHEA:36311)
- isopyridoxal + NAD(+) + H2O = 5-pyridoxate + NADH + 2 H(+) (RHEA:57936)
- 4-nitrobenzaldehyde + NAD(+) + H2O = 4-nitrobenzoate + NADH + 2 H(+) (RHEA:80363)
- 3-nitrobenzaldehyde + NAD(+) + H2O = 3-nitrobenzoate + NADH + 2 H(+) (RHEA:80367)
- 4-methylbenzaldehyde + NAD(+) + H2O = 4-methylbenzoate + NADH + 2 H(+) (RHEA:80371)
- 3-methylbenzaldehyde + NAD(+) + H2O = 3-methylbenzoate + NADH + 2 H(+) (RHEA:80375)
- isovanillin + NAD(+) + H2O = 3-hydroxy-4-methoxybenzoate + NADH + 2 H(+) (RHEA:88123)

Literature: PMID:4289834
